A KEGG ortholog group

[Functional classification]
KEGG Orthology (KO) > Brite Hierarchies > Protein families: signaling and cellular processes > Domain-containing proteins not elsewhere classified
Domain-containing proteins not elsewhere classified > Zinc finger domain-containing proteins > MYND-type zinc finger domain-containing proteins

The ortholog described above: ankyrin repeat and MYND domain-containing protein 1
KEGG ortholog K24631
Symbol: ANKMY1, ZMYD13

[Genes in model organisms]
Homo sapiens (human): ANKMY1
Mus musculus (house mouse): Ankmy1
Rattus norvegicus (rat): Ankmy1
Danio rerio (zebrafish): ankmy1

[References]
Svirid AV et al. Direct Molecular Fishing of New Protein Partners for Human Thromboxane Synthase. Acta Naturae 9:92-100 (2017) PMID:29340222
